Drug group: Rifampicin
KEGG drug group DG00639

## Class
Antibacterial
DG01966  Antitubercular
DG01598  Rifamycin antibiotic
Metabolizing enzyme inducer
DG02853  CYP3A/CYP3A4 inducer
DG01635  CYP3A4 inducer
DG03195  UGT inducer
Transporter inhibitor
DG02865  SLCO1B1 inhibitor
DG02907  SLCO1B3 inhibitor
Transporter inducer
DG01893  ABCB1 inducer

## Members
D00211  Rifampin (USP); Rifampicin (JP18/INN)  <JP/US>
D08479  Rifampicin sodium

## Comment
ATC code: J04AB02
